diamsar chelate
Mus musculus, Comparative Toxicogenomics Database, MeSH C059143

Interactions in context:
- [diamsar chelate results in decreased abundance of Copper] which affects the expression of MT1 mRNA (PMID 2231026)
- [diamsar chelate results in decreased abundance of Copper] which affects the expression of MT2 mRNA (PMID 2231026)
